Reaction: beta-Carotene <=> Strigolactone ABC-rings
KEGG reaction R08988

## Equation
beta-Carotene <=> Strigolactone ABC-rings

## Compounds
* beta-Carotene (C02094, C40H56)
* Strigolactone ABC-rings (C18036, C14H18O3)

## Pathways
* Carotenoid biosynthesis (map00906)
* Biosynthesis of secondary metabolites (map01110)

## Comment
* multi-step reaction
* incomplete reaction
